MNXR174958: oligopeptide-transporting ATPase

Reaction: H(+) [side 1] + ADP [side 1] + N-acetyl-D-glucosaminyl-N-acetylmuramoyl-L-alanyl-D-glutamyl-6-carboxy-L-lysine [side 1] + phosphate [side 1] = ATP [side 1] + N-acetyl-D-glucosaminyl-N-acetylmuramoyl-L-alanyl-D-glutamyl-6-carboxy-L-lysine [side 2] + H2O [side 1]
Mass and charge balanced. Transport between compartments.
Compounds:
- H(+) (MNXM1; mnx:PROTON), H, charge 1, SMILES [H+]
- ADP (MNXM40333; chebi:456216), C10H12N5O10P2, charge -3, SMILES NC1=NC=NC2=C1N=CN2[C@@H]1O[C@H](COP(=O)([O-])OP(=O)([O-])[O-])[C@@H](O)[C@H]1O
- N-acetyl-D-glucosaminyl-N-acetylmuramoyl-L-alanyl-D-glutamyl-6-carboxy-L-lysine (MNXM732182; metacycM:CPD-13360), C34H54N6O20, charge -2, SMILES CC(=O)N[C@@H]1[C@@H](OC(C)C(=O)N[C@@H](C)C(=O)N[C@H](CCC(=O)N[C@@H](CCCC([NH3+])C(=O)[O-])C(=O)[O-])C(=O)[O-])[C@H](O[C@@H]2O[C@H](CO)[C@@H](O)[C@H](O)[C@H]2NC(C)=O)[C@@H](CO)O[C@@H]1O
- phosphate (MNXM9; chebi:43474), HO4P, charge -2, SMILES [H]OP(=O)([O-])[O-]
- ATP (MNXM3; chebi:30616), C10H12N5O13P3, charge -4, SMILES NC1=NC=NC2=C1N=CN2[C@@H]1O[C@H](COP(=O)([O-])OP(=O)([O-])OP(=O)([O-])[O-])[C@@H](O)[C@H]1O
- H2O (WATER; mnx:WATER), H2O, charge 0, SMILES [H]O[H]
EC numbers: 3.6.3.23 (Transferred entry: 7.4.2.6)

The same reaction in each source database:
- ModelSEED rxn18646 (oligopeptide-transporting ATPase; 3.6.3.23-RXN.ce.metaexp.CPD-13360_CPD-13360; ATP phosphohydrolase (oligopeptide-importing); oligopeptide permease): H2O [inside] + ATP [inside] + N-Acetyl-D-glucosaminyl-N-acetylmuramoyl-L-Ala-D-glutamyl-6-carboxy- L-lysine [outside] = ADP [inside] + Phosphate [inside] + H+ [inside] + N-Acetyl-D-glucosaminyl-N-acetylmuramoyl-L-Ala-D-glutamyl-6-carboxy- L-lysine [inside]
